Acute Simian Varicella Virus Infection Causes Robust and Sustained Changes in Gene Expression in the Sensory Ganglia.
Acute Simian Varicella Virus Infection Causes Robust and Sustained Changes in Gene Expression in the Sensory Ganglia. Nicole Arnold, et al. J Virol. 2016 Dec 1;90(23):10823-10843. PMC5110160, F10

DEGs at 10 dpi and 14 dpi are associated with neuronal development. (A) Network image of DEGs downregulated at 10 dpi that mapped to the GO process “multicellular organismal development” and directly interacted. (B) Heat map of the 20 most downregulated genes at 10 dpi mapping to the GO process “negative regulation of biological process.” (C) Network image of DEGs downregulated at 14 dpi that mapped to the GO process “phosphorus metabolic process” and directly interacted. (D) Heat map of DEGs downregulated at 14 dpi mapping to the GO process “ERBB signaling pathway.”

Possible Homo sapiens genes, matched automatically to the figure's text: FLNA, ADRM1, ARHGDIA, APLP1, MBP, ROGDI, LMTK1, MAFG, EPN1, LDB1, USF2, PRKCSH, GNB2, HDAC11, CHMP1A, NR1H2, SOX10, SOX2, CBX7, PPP1R9B, ENPP2, PADI2, RFNG, LZTS2, TBX2, SREBF2, GFAP, FKBP2, HSF1, HEPACAM, GIT1, RAC3, SHE, PDPK1, EEF2K, RASSF2, FGFR1
